Proposed scheme of the signaling pathway by TfR2 and HFE
Transferrin receptor 2 and HFE regulate furin expression via mitogen-activated protein kinase/extracellular signal-regulated kinase (MAPK/Erk) signaling. Implications for transferrin-dependent hepcidin regulation. Maura Poli, et al. Haematologica. 2010 Nov;95(11):1832-1840. PMC2966904, F7

Proposed scheme of the signaling pathway by TfR2 and HFE. Holotransferrin by binding to TfR2 in a complex with HFE, induces Erk1/2 phosphorylation. This, in turn, induces furin expression possibly acting also on the SMAD1/5/8 pathway. Furin participates in the maturation of hepcidin, and of the BMP, which induce hepcidin expression. It also produces the soluble form of HJV, which has an inhibitory effect on hepcidin expression.

Text mining of the figure suggests these Homo sapiens genes: TF, HFE, HJV, HAMP, FURIN
Text mining of the figure suggests these Mus musculus genes: Tir2, Hfe, Hjv, Hamp, Furin
